Organism: Hydrogenovibrio crunogenus (strain DSM 25203 / XCL-2) (Thiomicrospira crunogena)

Sub-pathway: GMP from XMP (L-Gln route)
Step 1 of 1: GMP synthase [glutamine-hydrolyzing], gene guaA (Tcr_1615), UniProt Q31F66, EC 6.3.5.2
  XMP + L-glutamine + ATP + H2O = GMP + L-glutamate + AMP + diphosphate + 2 H(+) [RHEA:11680]
  Function: Catalyzes the synthesis of GMP from XMP.
  Evidence for the pathway: by sequence model

Pathway: GMP biosynthesis (purine metabolism) in Hydrogenovibrio crunogenus (strain DSM 25203 / XCL-2) (Thiomicrospira crunogena).
